Left side:
- 1,2-dihexadecanoyl-sn-glycero-3-phosphocholine: CHEBI:72999; formula C40H80NO8P, charge 0; SMILES CCCCCCCCCCCCCCCC(=O)OC[C@H](COP(=O)([O-])OCC[N+](C)(C)C)OC(=O)CCCCCCCCCCCCCCC
- H2O [water]: CHEBI:15377; formula H2O, charge 0; SMILES O
Right side:
- hexadecanoyl-sn-glycero-3-phosphocholine [lysophosphatidylcholine 16:0]: CHEBI:64563; formula C24H50NO7P, charge 0; SMILES [1*]OC[C@H](COP(=O)([O-])OCC[N+](C)(C)C)O[2*]
- hexadecanoate: CHEBI:7896; formula C16H31O2, charge -1; SMILES CCCCCCCCCCCCCCCC(=O)[O-]
- H(+) [hydron]: CHEBI:15378; formula H, charge 1; SMILES [H+]
Reaction SMILES (left to right): CCCCCCCCCCCCCCCC(=O)OC[C@H](COP(=O)([O-])OCC[N+](C)(C)C)OC(=O)CCCCCCCCCCCCCCC.[H]O[H]>>[1*]OC[C@]([H])(COP(=O)([O-])OCC[N+](C)(C)C)O[2*].CCCCCCCCCCCCCCCC(=O)[O-].[H+]
Status: approved, chemically balanced.

Enzymes curated in Swiss-Prot (22 proteins, 12 organisms):
- Homo sapiens (Human): LPL, Lipoprotein lipase (P06858; physiological direction left-to-right; experimental; PMID:12032167); LIPC, Hepatic triacylglycerol lipase (P11150; physiological direction left-to-right; experimental; PMID:12032167); PLAAT3, Phospholipase A and acyltransferase 3 (P53816; physiological direction left-to-right; experimental; PMID:19047760); LIPG, Endothelial lipase (Q9Y5X9; physiological direction left-to-right; experimental; PMID:12032167)
- Mus musculus (Mouse): Lpl, Lipoprotein lipase (P11152; physiological direction left-to-right; by similarity); Lipc, Hepatic triacylglycerol lipase (P27656; physiological direction left-to-right; by similarity); Plaat3, Phospholipase A and acyltransferase 3 (Q8R3U1; physiological direction left-to-right; experimental; PMID:19047760); Lipg, Endothelial lipase (Q9WVG5; physiological direction left-to-right; by similarity)
- Rattus norvegicus (Rat): Lipc, Hepatic triacylglycerol lipase (P07867; physiological direction left-to-right; experimental; PMID:7074125); Plaat3, Phospholipase A and acyltransferase 3 (P53817; physiological direction left-to-right; by similarity); Lpl, Lipoprotein lipase (Q06000; physiological direction left-to-right; by similarity); Lipg, Endothelial lipase (Q8VBX1; physiological direction left-to-right; by similarity)
- Bos taurus (Bovine): LPL, Lipoprotein lipase (P11151; physiological direction left-to-right; by similarity); LIPC, Hepatic triacylglycerol lipase (Q3SZ79; physiological direction left-to-right; by similarity)
- Cavia porcellus (Guinea pig): LPL, Lipoprotein lipase (P11153; physiological direction left-to-right; by similarity)
- Felis catus (Cat) (Felis silvestris catus): LPL, Lipoprotein lipase (P55031; physiological direction left-to-right; by similarity)
- Gallus gallus (Chicken): LPL, Lipoprotein lipase (P11602; physiological direction left-to-right; by similarity)
- Oryctolagus cuniculus (Rabbit): LIPC, Hepatic triacylglycerol lipase (O46559; physiological direction left-to-right; by similarity)
- Ovis aries (Sheep): LPL, Lipoprotein lipase (Q29524; physiological direction left-to-right; by similarity)
- Papio anubis (Olive baboon): LPL, Lipoprotein lipase (P49060; physiological direction left-to-right; by similarity)
- Pongo abelii (Sumatran orangutan) (Pongo pygmaeus abelii): PLAAT3, Phospholipase A and acyltransferase 3 (Q5R611; physiological direction left-to-right; by similarity)
- Sus scrofa (Pig): LPL, Lipoprotein lipase (P49923; physiological direction left-to-right; by similarity)

Literature: PMID:27623847, PMID:19047760, PMID:12032167

These participants make up RHEA:41384: 1,2-dihexadecanoyl-sn-glycero-3-phosphocholine + H2O = hexadecanoyl-sn-glycero-3-phosphocholine + hexadecanoate + H(+)
General form of 2 reaction(s):
- 1,2-dihexadecanoyl-sn-glycero-3-phosphocholine + H2O = 2-hexadecanoyl-sn-glycero-3-phosphocholine + hexadecanoate + H(+) (RHEA:40487)
- 1,2-dihexadecanoyl-sn-glycero-3-phosphocholine + H2O = 1-hexadecanoyl-sn-glycero-3-phosphocholine + hexadecanoate + H(+) (RHEA:41223)
